Oxytocin receptor (gene OXTR, UniProt P30559, HMDBP01957, locus 3p25); also called OT-R

Organism: Homo sapiens
Location: Cell membrane; Multi-pass membrane protein
General function: Involved in G-protein coupled receptor protein signaling pathway
Specific function: Receptor for oxytocin. The activity of this receptor is mediated by G proteins which activate a phosphatidylinositol- calcium second messenger system
Domains: 7tm_1 (PF00001)

Associated metabolites
Calcium; Oxytocin; Vasopressin; Carbetocin (PMID 9760035, 15740719, 11752352)

Gene Ontology
Component: integral to membrane; intrinsic to membrane; membrane part; cell part
Function: receptor activity; oxytocin receptor activity; signal transducer activity; molecular transducer activity; peptide receptor activity; peptide receptor activity, g-protein coupled; vasopressin receptor activity
Process: signaling; g-protein coupled receptor protein signaling pathway; cell surface receptor linked signaling pathway; signaling pathway

References
PMID 1313946, PMID 7798245